Spectrin alpha chain, non-erythrocytic 1 (SPTAN1, UniProt Q13813)

Organism: Homo sapiens

Function:
Fodrin, which seems to be involved in secretion, interacts with calmodulin in a calcium-dependent manner and is thus candidate for the calcium-dependent movement of the cytoskeleton at the membrane.

Regulation:
Caspase-3 activates (+) Spectrin alpha chain, non-erythrocytic 1